Relations of Homo sapiens FADS1 in Comparative Toxicogenomics Database, through Pathway Commons
Gene-to-gene relations here were derived automatically, often by joining two papers through a shared chemical. They need not mean that one gene acts on the other.

FADS1 catalyses a step that precedes the step catalysed by APP [PMID 28721267]; F2 [PMID 16293890]; PLA2G4A; PTGS1 [PMID 20933508]; PTGS2 [PMID 8621535, 18840450]; TBXAS1; TNF [PMID 1515551].
FADS1 changes the state of ALOX5 [PMID 7577949]; BID [PMID 19720122]; CASP3 [PMID 19540902, 19720122, 27916511]; CXCL8 [PMID 21457203]; IL6 [PMID 20436887, 21457203]; INS [PMID 17192482]; MMP13 [PMID 16185265]; MMP2 [PMID 16185265]; MMP9 [PMID 16185265]; MPO [PMID 3111576]; NOX1 [PMID 20832062]; NR1H3 [PMID 12970175, 19576517]; NR1H4 [PMID 15307955]; PARP1 [PMID 10403056, 19540902, 21132278]; PPARA [PMID 10403814, 15491415]; PTGS2 [PMID 9146894]; PTK2 [PMID 16704987, 19540902, 19720122, 23266427]; RXRA [PMID 16258897].
FADS1 controls consumption of all-cis-icosa-8,11,14-trienoic acid.
FADS1 controls production of arachidonic acid.
FADS1 has its expression controlled by INS [PMID 28628672]; NOG [PMID 27188386]; PPARA [PMID 19710929].
FADS1 is affected by 17beta-estradiol [PMID 19576517, 20106945]; 17beta-hydroxy-17-methylestra-4,9,11-trien-3-one [PMID 16751804]; 17beta-hydroxy-5alpha-androstan-3-one [PMID 29581250]; 2,3,7,8-tetrachlorodibenzodioxine [PMID 16960034, 20106945, 21215274, 21632981, 21724226, 21998131 and 3 more]; 25-hydroxycholesterol [PMID 17655842]; 3-isobutyl-1-methyl-7H-xanthine [PMID 28628672]; 4,4'-sulfonyldiphenol [PMID 31601247, 34186270]; 5-aza-2'-deoxycytidine [PMID 16367923, 17908484]; 8-Br-cAMP [PMID 22079614]; Arsenic [PMID 32525701]; CGP 52608 [PMID 28238834]; Resveratrol [PMID 19167446, 23557933]; Zinc deficiency [PMID 15226459]; acrylamide [PMID 32763439]; aflatoxin B1 [PMID 19770486, 27153756]; alpha-linolenic acid [PMID 19576517, 19710929]; aristolochic acid A [PMID 33212167]; benzo[a]pyrene diol epoxide I [PMID 20018196]; bisphenol A [PMID 25047013, 27685785, 29275510, 31601247, 31771501, 34186270 and 1 more]; bisphenol F [PMID 34186270]; calcitriol [PMID 21592394]; carbamazepine [PMID 25979313]; ciglitazone [PMID 17655842]; cisplatin [PMID 27392435, 27594783]; cobalt dichloride [PMID 19320972, 19376846].
FADS1 is affected by colforsin daropate hydrochloride [PMID 16751804]; copper(II) sulfate [PMID 19549813]; coumestrol [PMID 19167446]; cyclosporin A [PMID 20106945, 27989131]; dexamethasone [PMID 25047013, 28628672]; dorsomorphin [PMID 27188386]; fenofibrate [PMID 17655842]; formaldehyde [PMID 23649840]; fulvestrant [PMID 19576517, 31601247]; geraniol [PMID 16462894]; indometacin [PMID 28628672]; isotretinoin [PMID 20436886]; methotrexate [PMID 17400583]; methylarsonous acid [PMID 24625837]; methylmercury chloride [PMID 26272509, 27188386]; ochratoxin A [PMID 19287073]; ozone [PMID 35430440]; paracetamol [PMID 15084756, 17522070, 21420995, 22230336, 29067470, 32479839 and 1 more]; perfluorooctane-1-sulfonic acid [PMID 32588087]; perfluorooctanoic acid [PMID 25868421, 26879310]; pirinixic acid [PMID 19710929]; progesterone [PMID 18070364]; testosterone [PMID 19576517, 21592394]; thapsigargin [PMID 29453283]; thimerosal [PMID 27188386].
FADS1 is affected by urethane [PMID 28818685]; valproic acid [PMID 17963808, 23179753, 25979313, 27188386, 28001369, 29501571]; zinc sulfate [PMID 15226459].
FADS1 is in a complex with RORA.